MNXR185063: reaction in the MetaNetX namespace

Reaction: hn (MNXM162292) + AMP (MNXM728294) + firefly oxyluciferin-dioxetanone (MNXM818589) = O2 (MNXM735438) + (D-firefly luciferyl)adenylate (MNXM818570)
Not balanced or not checked.
Compounds:
- hn (MNXM162292; keggC:C00205)
- AMP (MNXM728294; chebi:456215), C10H12N5O7P, charge -2, SMILES NC1=NC=NC2=C1N=CN2[C@@H]1O[C@H](COP(=O)([O-])[O-])[C@@H](O)[C@H]1O
- firefly oxyluciferin-dioxetanone (MNXM818589; metacycM:CPD-20239), C11H6N2O4S2, charge 0, SMILES O=C1OOC12CSC(C1=NC3=CC=C(O)C=C3S1)=N2
- O2 (MNXM735438; chebi:15379), O2, charge 0, SMILES O=O
- (D-firefly luciferyl)adenylate (MNXM818570; metacycM:CPD-20210), C21H19N7O9PS2, charge -1, SMILES NC1=NC=NC2=C1N=CN2[C@@H]1O[C@H](COP(=O)([O-])OC(=O)[C@H]2CSC(C3=NC4=CC=C(O)C=C4S3)=N2)[C@@H](O)[C@H]1O

The same reaction in each source database:
- ModelSEED rxn43288: O2 + (D-firefly luciferyl)adenylate = AMP + H+ + hn + firefly oxyluciferin-dioxetanone
